KPC E3 ubiquitin ligase complex
Organism: Homo sapiens
Complex Portal accession: CPX-7801
Also called: KPC complex; KIP1 ubiquitylation-promoting complex

E3 ubiquitin ligase which regulates degradation of the cyclin-dependent kinase inhibitor CDKN1B (P46527) at the G1 phase of the cell cycle. Ubiquitinates NFKB1 (P19838) which rsults in limited proteosomal processing and generation of the active NF-kappa-B p50 protein (PRO_0000030311).

Gene Ontology: modification-dependent protein catabolic process (GO:0019941); regulation of cell cycle (GO:0051726); ubiquitin ligase complex (GO:0000151); ubiquitin protein ligase activity (GO:0061630); ubiquitin binding (GO:0043130)

Components:
- RNF123 (E3 ubiquitin-protein ligase RNF123, UniProt Q5XPI4)
- UBAC1 (Ubiquitin-associated domain-containing protein 1, UniProt Q9BSL1)

EC: 2.3.2.27
hu.MAP: huMAP3_04288.1
Evidence: physical interaction evidence used in manual assertion (ECO:0000353); intact:EBI-1061423
References: PMID 16227581